mangostin
organism not stated, Comparative Toxicogenomics Database, MeSH C021053

Mangostin results in decreased activity of protein:
- CDK2 (PMID 32691623)
